Isobavachalcone
KEGG compound C08648

Properties
Formula: C20H20O4
Exact mass: 324.1362
Mol weight: 324.37

Classification
Lipids > PK  Polyketides > PK12 Flavonoids > PK1212 Chalcones and dihydrochalcones
Phytochemical compounds > Flavonoids > Flavonoids > Chalcones

Cross-references
CAS: 20784-50-3
PubChem: 10841
ChEBI: 28106
LIPIDMAPS: LMPK12120039
KNApSAcK: C00002381 C00036579
NIKKAJI: J19.902H
